Reaction: sucrose (MNXM1104180) + H2O (WATER) = D-fructose (MNXM1363862) + beta-D-glucose (MNXM1364060)
Mass and charge balanced.

The same reaction in each source database:
- ModelSEED: H2O + Sucrose = D-Fructose + beta-D-Glucose

Names: sucrose glucohydrolase; R00801; oligo-1,6-glucosidase; alpha-glucosidase
EC numbers: 3.2.1.10 (oligo-1,6-glucosidase); 3.2.1.20 (alpha-glucosidase)
Source identifiers: ModelSEED rxn15067
MetaNetX MNXR173117
